# DNA repair protein RecO (recO, UniProt P0A7H3)

Organism: Escherichia coli K-12

## Reactions it takes part in
DNA repair protein RecO => DNA repair protein RecO

## Function
Involved in DNA repair and RecF pathway recombination.